Gcg
Organism: Mus musculus
Protein name: Pro-glucagon

Receptors in cell-cell communication lists:
Gcgr (Glucagon receptor): listed by Baccin 2020, Cain 2020, CellChatDB v2, CellTalkDB, ConnectomeDB2025, NicheNet v1, OmniPath ligrecextra, Skelly 2018, Yuzwa 2016; GCG signalling; secreted signaling; KEGG: mmu04080; inferred from the human pair; stimulation; secreted ligand; curators' verdict: not expressed; PMID 12529935, 23863937, 4305077, 8382034, 32193322, 22863277
Glp1r (Glucagon-like peptide 1 receptor): listed by Baccin 2020, Cain 2020, CellChatDB v2, CellTalkDB, ConnectomeDB2025, NicheNet v1, OmniPath ligrecextra, Skelly 2018, Yuzwa 2016; GCG signalling; secreted signaling; KEGG: mmu04080; inferred from the human pair; stimulation; secreted ligand; curators' verdict: not expressed; PMID 21950636, 11116211, 15528268, 7937318, 8404634, 19861722, 29877701, 32690941, 34145245, 26308095, 18248821, 33027691
Glp2r (Glucagon-like peptide 2 receptor): listed by Baccin 2020, Cain 2020, CellChatDB v2, CellTalkDB, ConnectomeDB2025, NicheNet v1, OmniPath ligrecextra, Skelly 2018, Yuzwa 2016; GCG signalling; secreted signaling; KEGG: mmu04080; inferred from the human pair; stimulation; secreted ligand; curators' verdict: not expressed; PMID 30863364, 11738243, 9990065, 33239759, 24990862
Gipr (Gastric inhibitory polypeptide receptor): listed by CellChatDB v2, NicheNet v1, OmniPath ligrecextra, Yuzwa 2016; GIPR signalling; secreted signaling; KEGG: mmu04080; predicted; PMID 17715056
Adrb2 (Beta-2 adrenergic receptor): listed by NicheNet v1, OmniPath ligrecextra; predicted; PMID 32196115
Adrb3 (Beta-3 adrenergic receptor): listed by NicheNet v1, OmniPath ligrecextra; predicted; PMID 32196115
Gpr20 (G protein-coupled receptor 20): listed by NicheNet v1, OmniPath ligrecextra; predicted; PMID 32196115
Pth1r (Parathyroid hormone/parathyroid hormone-related peptide receptor): listed by NicheNet v1, OmniPath ligrecextra; predicted; PMID 32196115
Ramp2 (Receptor activity-modifying protein 2): listed by NicheNet v1, OmniPath ligrecextra; predicted; PMID 32196115
Ramp3 (Receptor activity-modifying protein 3): listed by NicheNet v1, OmniPath ligrecextra; predicted; PMID 19886671
Tshr (Thyrotropin receptor): listed by NicheNet v1, OmniPath ligrecextra; predicted; PMID 32196115
Vipr1 (Vasoactive intestinal polypeptide receptor 1): listed by NicheNet v1, OmniPath ligrecextra; predicted; PMID 32196115
A0A0R4J100: listed by OmniPath ligrecextra; PMID 32196115
Adcyap1r1 (Pituitary adenylate cyclase-activating polypeptide type I receptor): listed by NicheNet v1; predicted
Adora2a (Adenosine receptor A2a): listed by NicheNet v1; predicted
Adora2b (Adenosine receptor A2b): listed by NicheNet v1; predicted
Adra1a (Alpha-1A adrenergic receptor): listed by NicheNet v1; predicted
Adra1b (Alpha-1B adrenergic receptor): listed by NicheNet v1; predicted
Adra1d (Alpha-1D adrenergic receptor): listed by NicheNet v1; predicted
Adrb1 (Beta-1 adrenergic receptor): listed by NicheNet v1; predicted
Agtr1a (Type-1 angiotensin II receptor A): listed by NicheNet v1; predicted
Avpr1a (Vasopressin V1a receptor): listed by NicheNet v1; predicted
Avpr1b (Vasopressin V1b receptor): listed by NicheNet v1; predicted
Avpr2 (Vasopressin V2 receptor): listed by NicheNet v1; predicted
Bdkrb1 (B1 bradykinin receptor): listed by NicheNet v1; predicted
Bdkrb2 (B2 bradykinin receptor): listed by NicheNet v1; predicted
Calcr (Calcitonin receptor): listed by NicheNet v1; predicted
Calcrl (Calcitonin gene-related peptide type 1 receptor): listed by NicheNet v1; predicted
Casr (Extracellular calcium-sensing receptor): listed by NicheNet v1; predicted
Cckar (Cholecystokinin receptor type A): listed by NicheNet v1; predicted
Cckbr (Gastrin/cholecystokinin type B receptor): listed by NicheNet v1; predicted
Chrm1 (Muscarinic acetylcholine receptor M1): listed by NicheNet v1; predicted
Chrm3 (Muscarinic acetylcholine receptor M3): listed by NicheNet v1; predicted
Chrm5 (Muscarinic acetylcholine receptor M5): listed by NicheNet v1; predicted
Crhr1 (Corticotropin-releasing hormone receptor 1): listed by NicheNet v1; predicted
Crhr2 (Corticotropin-releasing hormone receptor 2): listed by NicheNet v1; predicted
Cysltr1 (Cysteinyl leukotriene receptor 1): listed by NicheNet v1; predicted
Cysltr2 (Cysteinyl leukotriene receptor 2): listed by NicheNet v1; predicted
Dpp4 (Dipeptidyl peptidase 4): listed by CellTalkDB; PMID 16517403
Drd1 (Dopamine receptor D1): listed by NicheNet v1; predicted
Drd5 (Dopamine receptor D5): listed by NicheNet v1; predicted
Ednra (Endothelin-1 receptor): listed by NicheNet v1; predicted
Ednrb (Endothelin receptor type B): listed by NicheNet v1; predicted
F2r (Proteinase-activated receptor 1): listed by NicheNet v1; predicted
F2rl1 (Proteinase-activated receptor 2): listed by NicheNet v1; predicted
F2rl2 (Proteinase-activated receptor 3): listed by NicheNet v1; predicted
F2rl3 (Proteinase-activated receptor 4): listed by NicheNet v1; predicted
Ffar1 (Free fatty acid receptor 1): listed by NicheNet v1; predicted
Ffar2 (Free fatty acid receptor 2): listed by NicheNet v1; predicted
Ffar3 (Free fatty acid receptor 3): listed by NicheNet v1; predicted
Fpr2 (Formyl peptide receptor 2): listed by NicheNet v1; predicted
Fshr (Follicle-stimulating hormone receptor): listed by NicheNet v1; predicted
Ghrhr (Growth hormone-releasing hormone receptor): listed by NicheNet v1; predicted
Ghsr (Growth hormone secretagogue receptor type 1): listed by NicheNet v1; predicted
Gnrhr (Gonadotropin-releasing hormone receptor): listed by NicheNet v1; predicted
Gpbar1 (G protein-coupled bile acid receptor 1): listed by NicheNet v1; predicted
Gpr132 (Probable G protein-coupled receptor 132): listed by NicheNet v1; predicted
Gpr15 (G protein-coupled receptor 15): listed by NicheNet v1; predicted
Gpr150 (Probable G protein-coupled receptor 150): listed by NicheNet v1; predicted
Gpr17 (Uracil nucleotide/cysteinyl leukotriene receptor): listed by NicheNet v1; predicted
Gpr176 (G protein-coupled receptor 176): listed by NicheNet v1; predicted
Gpr25 (C-X-C chemokine receptor GPR25): listed by NicheNet v1; predicted
Gpr27 (Probable G protein-coupled receptor 27): listed by NicheNet v1; predicted
Gpr4 (G protein-coupled receptor 4): listed by NicheNet v1; predicted
Gpr45 (Protein carrier GPR45): listed by NicheNet v1; predicted
Gpr65 (G protein-coupled receptor 65): listed by NicheNet v1; predicted
Gpr68 (G protein-coupled receptor 68): listed by NicheNet v1; predicted
Gpr83 (G protein-coupled receptor 83): listed by NicheNet v1; predicted
Gpr84 (G protein-coupled receptor 84): listed by NicheNet v1; predicted
Gprc6a (G protein-coupled receptor family C group 6 member A): listed by NicheNet v1; predicted
Grm1 (Metabotropic glutamate receptor 1): listed by NicheNet v1; predicted
Grm5 (Metabotropic glutamate receptor 5): listed by NicheNet v1; predicted
Grpr (Gastrin-releasing peptide receptor): listed by NicheNet v1; predicted
Hcrtr1 (Orexin/Hypocretin receptor type 1): listed by NicheNet v1; predicted
Hcrtr2 (Orexin receptor type 2): listed by NicheNet v1; predicted
Hrh1 (Histamine H1 receptor): listed by NicheNet v1; predicted
Hrh2 (Histamine H2 receptor): listed by NicheNet v1; predicted
Htr2a (5-hydroxytryptamine receptor 2A): listed by NicheNet v1; predicted
Htr2b (5-hydroxytryptamine receptor 2B): listed by NicheNet v1; predicted
Htr2c (5-hydroxytryptamine receptor 2C): listed by NicheNet v1; predicted
Htr4 (5-hydroxytryptamine receptor 4): listed by NicheNet v1; predicted
Htr6 (5-hydroxytryptamine receptor 6): listed by NicheNet v1; predicted
Htr7 (5-hydroxytryptamine receptor 7): listed by NicheNet v1; predicted
Kiss1r (KiSS-1 receptor): listed by NicheNet v1; predicted
Lhcgr (Lutropin-choriogonadotropic hormone receptor): listed by NicheNet v1; predicted
Lpar1 (Lysophosphatidic acid receptor 1): listed by NicheNet v1; predicted
Lpar2 (Lysophosphatidic acid receptor 2): listed by NicheNet v1; predicted
Lpar3 (Lysophosphatidic acid receptor 3): listed by NicheNet v1; predicted
Lpar4 (Lysophosphatidic acid receptor 4): listed by NicheNet v1; predicted
Lpar5 (Lysophosphatidic acid receptor 5): listed by NicheNet v1; predicted
Lpar6 (Lysophosphatidic acid receptor 6): listed by NicheNet v1; predicted
Ltb4r1: listed by NicheNet v1; predicted
Ltb4r2 (Leukotriene B4 receptor 2): listed by NicheNet v1; predicted
Mc1r (Melanocyte-stimulating hormone receptor): listed by NicheNet v1; predicted
Mc2r (Adrenocorticotropic hormone receptor): listed by NicheNet v1; predicted
Mc3r (Melanocortin receptor 3): listed by NicheNet v1; predicted
Mc4r (Melanocortin receptor 4): listed by NicheNet v1; predicted
Mc5r (Melanocortin receptor 5): listed by NicheNet v1; predicted
Mchr1 (Melanin-concentrating hormone receptor 1): listed by NicheNet v1; predicted
Nmbr (Neuromedin-B receptor): listed by NicheNet v1; predicted
Nmur1 (Neuromedin-U receptor 1): listed by NicheNet v1; predicted
Nmur2 (Neuromedin-U receptor 2): listed by NicheNet v1; predicted
Npffr1: listed by NicheNet v1; predicted
Npffr2 (Neuropeptide FF receptor 2): listed by NicheNet v1; predicted
Npsr1 (Neuropeptide S receptor): listed by NicheNet v1; predicted
Ntsr1 (Neurotensin receptor type 1): listed by NicheNet v1; predicted
Ntsr2 (Neurotensin receptor type 2): listed by NicheNet v1; predicted
Opn4 (Melanopsin): listed by NicheNet v1; predicted
Oxtr (Oxytocin receptor): listed by NicheNet v1; predicted
P2ry1 (P2Y purinoceptor 1): listed by NicheNet v1; predicted
P2ry10 (Putative P2Y purinoceptor 10): listed by NicheNet v1; predicted
P2ry2 (P2Y purinoceptor 2): listed by NicheNet v1; predicted
P2ry6 (P2Y purinoceptor 6): listed by NicheNet v1; predicted
Prokr1 (Prokineticin receptor 1): listed by NicheNet v1; predicted
Prokr2 (Prokineticin receptor 2): listed by NicheNet v1; predicted
Ptafr (Platelet-activating factor receptor): listed by NicheNet v1; predicted
Ptgdr (Prostaglandin D2 receptor): listed by NicheNet v1; predicted
Ptger1 (Prostaglandin E2 receptor EP1 subtype): listed by NicheNet v1; predicted
Ptger2 (Prostaglandin E2 receptor EP2 subtype): listed by NicheNet v1; predicted
Ptger4 (Prostaglandin E2 receptor EP4 subtype): listed by NicheNet v1; predicted
Ptgfr (Prostaglandin F2-alpha receptor): listed by NicheNet v1; predicted
Ptgir (Prostacyclin receptor): listed by NicheNet v1; predicted
Pth2r (Parathyroid hormone 2 receptor): listed by NicheNet v1; predicted
Qrfpr (Pyroglutamylated RF-amide peptide receptor): listed by NicheNet v1; predicted
Ramp1 (Receptor activity-modifying protein 1): listed by NicheNet v1; predicted
Rxfp1 (Relaxin receptor 1): listed by NicheNet v1; predicted
Rxfp2 (Relaxin receptor 2): listed by NicheNet v1; predicted
Sctr (Secretin receptor): listed by NicheNet v1; predicted
Taar1 (Trace amine-associated receptor 1): listed by NicheNet v1; predicted
Tacr1 (Substance-P receptor): listed by NicheNet v1; predicted
Tacr2 (Substance-K receptor): listed by NicheNet v1; predicted
Tacr3 (Neuromedin-K receptor): listed by NicheNet v1; predicted
Tbxa2r (Thromboxane A2 receptor): listed by NicheNet v1; predicted
Trhr (Thyrotropin-releasing hormone receptor): listed by NicheNet v1; predicted
Uts2r (Urotensin-2 receptor): listed by NicheNet v1; predicted
Vipr2 (Vasoactive intestinal polypeptide receptor 2): listed by NicheNet v1; predicted
Xcr1 (Chemokine XC receptor 1): listed by NicheNet v1; predicted